5-phospho-alpha-D-ribose-1-preQ0 (cpd23735) in ModelSEED biochemistry

formula C12H12N5O8P, charge -2, mass 387.0; SMILES N#Cc1cn([C@H]2O[C@H](COP(=O)([O-])[O-])[C@@H](O)[C@H]2O)c2nc(N)[nH]c(=O)c12; InChIKey AHGYTEXIRSSWAX-FCKMSMMTSA-L

Synonyms: [(2R,3S,4R,5S)-5-{2-amino-5-cyano-4-oxo-3H-pyrrolo[2,3-d]pyrimidin-7-yl}-3,4-dihydroxyoxolan-2-yl]methyl phosphate

MetaCyc CPD-13095

Formed in:
- NADP + NH3 + [(1R,2R,3S,4S)-4-{5-cyano-4-oxo-3H-pyrrolo[2,3-d]pyrimidin-7-yl}-2,3-dihydroxycyclopentyl]methyl phosphate <=> NADPH + H+ + 5-phospho-alpha-D-ribose-1-preQ0 (rxn22469, EC 1.7.1.-)
Consumed in:
- PPi + 5-phospho-alpha-D-ribose-1-preQ0 <=> PRPP + 7-Cyano-7-deazaguanine (rxn22468, EC 2.4.2.-)